Relations of Homo sapiens LARS2 in HumanCyc, through Pathway Commons
The pairs below are inferred automatically from reactions and complexes. Any citations are for those, not for the pair itself.

LARS2 catalyses a step that follows the step catalysed by SLC3A2; SLC6A18 [PMID 19478081]; SLC7A5; SLC7A6.
LARS2 catalyses a step that precedes the step catalysed by AK1; AK2; AK3 [PMID 218813, 10684970]; AK4; AK5 [PMID 10215863]; AK7; AK8; AMPD1; AMPD2 [PMID 7646062, 15646034]; AMPD3; NT5C1A [PMID 8967393, 11133996]; NT5C1B; NT5C2; NT5C3A; NT5E.